Decrease, Very low-density lipoprotein export capacity
Key event 450, AOP-Wiki

Level of organisation: Cellular
Cell type: hepatocyte
Component: process secretion (GO:0046903), object very-low-density lipoprotein (CHEBI:39027), action decreased
Upstream events: Activation, AhR
Downstream events: Increase, Liver steatosis

Part of:
- AhR activation leading to hepatic steatosis (AOP 57, as key event)